Redox regulation of cell–cell junctions
Redox regulation in tumor cell epithelial–mesenchymal transition: molecular basis and therapeutic strategy. Jingwen Jiang, et al. Signal Transduct Target Ther. 2017;2:17036. PMC5661624, Figure 3

Redox regulation of cell–cell junctions. HIF-1α can be hydroxylated by PHD and subsequently undergoes degradation by interacting with pVHL. ROS inhibit the activity of PHD to stabilize HIF-1α, thus inducing the transcription of Snail and Twist. Moreover, ROS promote the IKK-mediated degradation of IκB and induce the nuclear translocation of NF-κB, leading to the transcriptional activation of Snail, Slug, Twist and ZEB1/2. However, ROS also inhibit the NF-κB signaling pathway by oxidizing p50 in the nucleus. ROS can also activate the TGF-β signaling pathway by enhancing the dissociation of LAP from TGF-β. Furthermore, ROS promote ASK1 activation by inhibiting the association of ASK1 and Trx, leading to the activation of Smad. In addition, p53 can be phosphorylated in response to oxidative stress, leading to the formation of p53/Smad/p300 complex, which initiates the transcription of Snail, Twist and MMPs. HIF-1α, hypoxia-inducible factor 1α; PHD, prolyl hydroxylase; pVHL, Von Hippel-Lindau protein; ROS, reactive oxygen species; IKK, IκB kinase; NF-κB, nuclear factor-κB; ZEB1/2, zinc finger E-box binding homeobox 1/2; TGF-β, transforming growth factor β; Trx, thioredoxin; ASK1, apoptosis signal-regulating kinase 1; LAP, latency-associated protein; MMPs, matrix metalloproteinases.

Text mining of the figure suggests these Homo sapiens genes: LAP, RELA, ZEB1
